Reaction: S-adenosyl-L-homocysteine (MNXM1102167) + (1E)-2-methylpropanal O-methyloxime (MNXM1369482) = S-adenosyl-L-methionine (MNXM1363767) + 2-methylpropanaloxime (MNXM97651)
Not balanced or not checked.
Compounds:
- S-adenosyl-L-homocysteine (MNXM1102167; chebi:57856), C14H20N6O5S, charge 0, SMILES NC1=NC=NC2=C1N=CN2[C@@H]1O[C@H](CSCC[C@H]([NH3+])C(=O)[O-])[C@@H](O)[C@H]1O
- (1E)-2-methylpropanal O-methyloxime (MNXM1369482; chebi:35961), C5H11NO, charge 0, SMILES CO/N=C/C(C)C
- S-adenosyl-L-methionine (MNXM1363767; chebi:59789), C15H23N6O5S, charge 1, SMILES C[S+](CC[C@H]([NH3+])C(=O)[O-])C[C@H]1O[C@@H](N2C=NC3=C2N=CN=C3N)[C@H](O)[C@@H]1O
- 2-methylpropanaloxime (MNXM97651; metacycM:2-methylpropanaloxime)

The same reaction in each source database:
- MetaCyc: S-adenosyl-L-methionine + 2-methylpropanaloxime => H+ + S-adenosyl-L-homocysteine + 2-methylpropanal O-methyloxime
- ModelSEED: S-Adenosyl-L-methionine + 2-methylpropanaloxime = S-Adenosyl-homocysteine + H+ + 2-Methylpropanal O-methyloxime

Names: aldoxime methyltransferase; ISOBUTYRALDOXIME-O-METHYLTRANSFERASE-RXN.c; S-adenosyl-L-methionine:2-methylpropanal-oxime O-methyltransferase; S-adenosylmethionine:aldoxime O-methyltransferase; aldoxime O-methyltransferase; isobutyraldoxime O-methyltransferase
EC numbers: 2.1.1.91 (isobutyraldoxime O-methyltransferase)
Source identifiers: MetaCyc ISOBUTYRALDOXIME-O-METHYLTRANSFERASE-RXN, ModelSEED rxn19939
MetaNetX MNXR115981
